Organism: Homo sapiens
Source: HPMR, subsubclass

Members (17):
1. GPR176, GPR19, GPR83, HCRTR1, HCRTR2, NPFFR1, NPFFR2, NPY1R, NPY2R, NPY4R, NPY5R, NPY6R, PRLHR, PROKR1, PROKR2, QRFPR, TACR2

Category: NeuropeptideY_tachykinin_orexin_pancreatic_peptide